cldne (ZFIN:ZDB-GENE-010328-5)
Organism: Danio rerio
Type: Gene Ontology causal activity model

Annotated activities:
- cldne acts causally upstream of or within epiboly involved in gastrulation with mouth forming second [mutant phenotype: PMID 20014098]